Heme A biosynthesis in Orientia tsutsugamushi (strain Ikeda) (Rickettsia tsutsugamushi)

Class: Porphyrin-containing compound metabolism

Sub-pathway: heme A from heme O
Step 1 of 1: Heme A synthase, gene ctaA (OTT_0693), UniProt B3CRU7, EC 1.17.99.9
  Fe(II)-heme o + 2 A + H2O => Fe(II)-heme a + 2 AH2 [RHEA:63388]
  Cofactors: heme b
  Location: Cell membrane; Multi-pass membrane protein
  Function: Catalyzes the conversion of heme O to heme A by two successive hydroxylations of the methyl group at C8. The first hydroxylation forms heme I, the second hydroxylation results in an unstable dihydroxymethyl group, which spontaneously dehydrates, resulting in the formyl group of heme A.
  Evidence for the pathway: by sequence model
